chlorantranilipole
Apis mellifera, Comparative Toxicogenomics Database, MeSH C517733

Chlorantranilipole affects the expression of mRNA:
- DOME, GP93, HOP, NACHRALPHA2 (PMID 28402838)

Chlorantranilipole results in decreased expression of mRNA:
- DEF1, NACHRALPHA1, VG (PMID 28402838)

Chlorantranilipole results in increased expression of mRNA:
- HSC70-3 (PMID 28402838)
